Candidate Homo sapiens genes, from OCR of the figure and alias matching: TGFB2, IL1B, IL13, TGFB1, TIMP1, TGFB3

Caption: Proposed model for the role of fibrin/ogen in the muscle dystrophy-associated fibrosis. Fibrinogen promotes collagen production by three distinct but possibly overlapping mechanisms in mdx muscle. (1) TGFβ is produced in response to fibrinogen stimulation of proinflammatory, classically activated mdx macrophages (through Mac-1 binding) and via the intermediate induction of IL-1β (a direct fibrinogen-inducible gene), as an anti-inflammatory counteracting mechanism involving a macrophage activation switch. Macrophage-secreted TGFβ is free to bind and activate TGFβ receptors expressed by fibroblasts from mdx diaphragms, and directly induce collagen synthesis. (2) TGFβ can also promote the alternative activation of macrophages initiated by IL-13 Th2 cytokine. By up-regulating arginase activity in these cells, TGFβ (in conjuntion with IL-13) is known to promote fibroblast proliferation, collagen production, and ultimately, fibrosis. (3) Fibrin/ogen might also directly activate the collagen-producing machinery in fibroblasts by binding to αvβ3 receptors.
Paper: Fibrinogen drives dystrophic muscle fibrosis via a TGFβ/alternative macrophage activation pathway. Berta Vidal, et al. Genes Dev. 2008 Jul 1;22(13):1747-1752. PMC2492661, F4
Pathway figure: Proposed model for the role of fibrin/ogen in the muscle dystrophy-associated fibrosis
